Regulon: CueR regulon
Organism: Novosphingobium aromaticivorans DSM 12444
Source: RegPrecise 3
Regulator type: Transcription factor
Regulation mode: activator (repressor)
Size: 3 genes in 1 operons
Method: comparative genomics reconstruction; positions are relative to the first gene's start codon
Biological process: Copper resistance
Effector: Copper ion, (Cu+)
Regulator family: MerR
Regulator locus tag: Saro_2144
Regulog: CueR - Sphingomonadales

Regulated operons:
- copA-PF11666-cueR. Site: ACCCTGACATGATGTCAAGGT at -53 (score 5.1). Genes: copA (Saro_2142): Copper-translocating P-type ATPase (EC 3.6.3.4); PF11666 (Saro_2143): hypothetical protein; cueR (Saro_2144): Copper-responsive transcriptional regulator, MerR family.
